EC 2.1.1.373: 2-hydroxy-4-(methylsulfanyl)butanoate S-methyltransferase

Reaction catalysed:
- (2R)-2-hydroxy-4-(methylsulfanyl)butanoate + S-adenosyl-L-methionine = (2R)-4-(dimethylsulfaniumyl)-2-hydroxybutanoate + S-adenosyl-L-homocysteine
Other names: methylthiohydroxybutyrate methyltransferase; MTHB methyltransferase
Comments:
- The enzyme, characterized from the marine bacterium Labrenzia aggregata, participates in the biosynthesis of dimethylsulfoniopropanoate (DMSP).
- A eukaryotic enzyme that shares little sequence similarity with the bacterial enzyme was identified in many marine phytoplankton species.
Class: Transferases (EC 2.-.-.-) > Transferring one-carbon groups (EC 2.1.-.-) > Methyltransferases (EC 2.1.1.-)
Rhea reactions: (2R)-2-hydroxy-4-(methylsulfanyl)butanoate + S-adenosyl-L-methionine = (2R)-4-(dimethylsulfaniumyl)-2-hydroxybutanoate + S-adenosyl-L-homocysteine (RHEA:64472)
